Signaling pathways and targeted therapy for myocardial infarction
Signaling pathways and targeted therapy for myocardial infarction. Qing Zhang, et al. Signal Transduct Target Ther. 2022;7:78. PMC8913803, F5

a MAPK signaling pathway and targeted therapy post MI following MI. MAPKs are a class of highly conserved serine/threonine protein kinases in cells that transmit signals through a three-level cascade. There are four main branches of MAPK signaling pathway, namely the ERK, the c-JNK, the p38/MAPK and the ERK5. Hsp90 Heat shock protein 90, α1-AR Alpha1 adrenergic receptor, CXCR7 CXC chemokine receptor 7, Mst1 mammalian sterile 20-like kinase 1, EPO erythropoietin. b JAK/STAT signaling pathway and targeted therapy following MI. JAK/STAT regulates transmembrane receptor and nuclear communication through four steps: (1) Cytokines bind to receptors, leading to dimerization of receptor molecules, and JAKs are activated and phosphorylated; (2) STAT protein is recruited to the docking site formed by these phosphorylated tyrosine sites; (3) STATs are phosphorylated and activated, which enables them to dimerize; and (4) STAT–STAT dimer translocates to the nucleus and regulates gene expression. JAK Janus kinase, STAT signal transduction and activator of transcription, EGCG epigallocatechin-3-gallate, gp130 glycoprotein 130, VEGF vascular endothelial growth factor, Bcl-2 B-cell lymphoma-2, iNOS inductible nitric oxide synthase

Candidate Homo sapiens genes, from OCR of the figure and alias matching: MALAT1, MST1, WNT11, EPO, STAT1, JAK1, JAK2, STAT3
Candidate Mus musculus genes, from OCR of the figure and alias matching: Malat1, ras, Mst1, Wnt11, Epo, spc, Stat1, Jak1, Jak2, Stat3
